9 reactions in ModelSEED biochemistry, ordered through shared intermediates.

1. rxn40410 | chorismate hydro-lyase (3-[(1-carboxyvinyl)oxy]benzoate-forming) | Chorismate => H2O + 3-[(1-Carboxyvinyl)oxy]benzoate | EC 4.2.1.151
2. rxn40411 | S-adenosyl-L-methionine:3-[(1-carboxyvinyl)-oxy]benzoate adenosyltransferase (bicarbonate-hydrolysing, 6-amino-6-deoxyfutalosine-forming) | H2O + S-Adenosyl-L-methionine + 3-[(1-Carboxyvinyl)oxy]benzoate => L-Methionine + H+ + H2CO3 + 6-amino-6-deoxyfutalosine | EC 2.5.1.120
3. rxn22791 | 6-amino-6-deoxyfutalosine hydrolase | H2O + 6-amino-6-deoxyfutalosine <=> Adenine + Dehypoxanthine futalosine | EC 3.2.2.-, 3.2.2.30; dG'0 -4.2 +/- 1.6 kcal/mol (dGPredictor)
4. rxn15754 | R08588 | Dehypoxanthine futalosine => 2 H+ + Cyclic de-hypoxanthine futalosine | EC 1.21.-.-
5. rxn20984 | RXN-10622.c | Cyclic de-hypoxanthine futalosine <=> 1,4-Dihydroxy-6-naphthoate + UNKNOWN
6. rxn20985 | RXN-10623.c | H+ + Farnesylfarnesylgeraniol + 1,4-Dihydroxy-6-naphthoate => CO2 + PPi + 2-Demethylmenaquinol 8 | EC 2.5.1.-
7. rxn08130 | ADOMET-DMK-METHYLTRANSFER-RXN.c | S-Adenosyl-L-methionine + 2-Demethylmenaquinol 8 <=> S-Adenosyl-homocysteine + H+ + Menaquinol 8 | EC 2.1.1.163
8. rxn22790 | RXN-12345.c | Adenosine + Chorismate + UNKNOWN <=> 6-amino-6-deoxyfutalosine
9. rxn39912 | dehypoxanthine futalosine:S-adenosyl-L-methionine oxidoreductase (cyclizing) | S-Adenosyl-L-methionine + Dehypoxanthine futalosine => L-Methionine + H+ + 5'-Deoxyadenosine + Cyclic de-hypoxanthine futalosine | EC 1.21.98.1, 1.21.99.2

Name of this MetaCyc pathway: superpathway of menaquinol-8 biosynthesis III
Classes: Menaquinol Biosynthesis; Quinol and Quinone Biosynthesis; Cofactor, Prosthetic Group, Electron Carrier, and Vitamin Biosynthesis
Contains: 1,4-dihydroxy-6-naphthoate biosynthesis II; demethylmenaquinol-8 biosynthesis II; menaquinol-8 biosynthesis